Curated chemical-gene interactions, Comparative Toxicogenomics Database (part 12 of 16)
Organism: Mus musculus

- [2,4,4'-trichlorobiphenyl co-treated with the compound co-treated with 2,4,5,2',5'-pentachlorobiphenyl co-treated with 2,2',3',4,4',5-hexachlorobiphenyl co-treated with 2,4,5,2',4',5'-hexachlorobiphenyl co-treated with PCB 180] results in decreased expression of PPTC7 mRNA (PMID 25510870)
- [2,4,4'-trichlorobiphenyl co-treated with the compound co-treated with 2,4,5,2',5'-pentachlorobiphenyl co-treated with 2,2',3',4,4',5-hexachlorobiphenyl co-treated with 2,4,5,2',4',5'-hexachlorobiphenyl co-treated with PCB 180] results in increased expression of PRAMEL4 mRNA (PMID 25510870)
- [2,4,4'-trichlorobiphenyl co-treated with the compound co-treated with 2,4,5,2',5'-pentachlorobiphenyl co-treated with 2,2',3',4,4',5-hexachlorobiphenyl co-treated with 2,4,5,2',4',5'-hexachlorobiphenyl co-treated with PCB 180] results in increased expression of PRAMEL48 mRNA (PMID 25510870)
- [2,4,4'-trichlorobiphenyl co-treated with the compound co-treated with 2,4,5,2',5'-pentachlorobiphenyl co-treated with 2,2',3',4,4',5-hexachlorobiphenyl co-treated with 2,4,5,2',4',5'-hexachlorobiphenyl co-treated with PCB 180] results in increased expression of PRC1 mRNA (PMID 25510870)
- [2,4,4'-trichlorobiphenyl co-treated with the compound co-treated with 2,4,5,2',5'-pentachlorobiphenyl co-treated with 2,2',3',4,4',5-hexachlorobiphenyl co-treated with 2,4,5,2',4',5'-hexachlorobiphenyl co-treated with PCB 180] results in increased expression of PRCP mRNA (PMID 25510870)
- [2,4,4'-trichlorobiphenyl co-treated with the compound co-treated with 2,4,5,2',5'-pentachlorobiphenyl co-treated with 2,2',3',4,4',5-hexachlorobiphenyl co-treated with 2,4,5,2',4',5'-hexachlorobiphenyl co-treated with PCB 180] results in increased expression of PRDM13 mRNA (PMID 25510870)
- [2,4,4'-trichlorobiphenyl co-treated with the compound co-treated with 2,4,5,2',5'-pentachlorobiphenyl co-treated with 2,2',3',4,4',5-hexachlorobiphenyl co-treated with 2,4,5,2',4',5'-hexachlorobiphenyl co-treated with PCB 180] results in increased expression of PRDM8 mRNA (PMID 25510870)
- [2,4,4'-trichlorobiphenyl co-treated with the compound co-treated with 2,4,5,2',5'-pentachlorobiphenyl co-treated with 2,2',3',4,4',5-hexachlorobiphenyl co-treated with 2,4,5,2',4',5'-hexachlorobiphenyl co-treated with PCB 180] results in increased expression of PRDM9 mRNA (PMID 25510870)
- [2,4,4'-trichlorobiphenyl co-treated with the compound co-treated with 2,4,5,2',5'-pentachlorobiphenyl co-treated with 2,2',3',4,4',5-hexachlorobiphenyl co-treated with 2,4,5,2',4',5'-hexachlorobiphenyl co-treated with PCB 180] results in increased expression of PRIM1 mRNA (PMID 25510870)
- [2,4,4'-trichlorobiphenyl co-treated with the compound co-treated with 2,4,5,2',5'-pentachlorobiphenyl co-treated with 2,2',3',4,4',5-hexachlorobiphenyl co-treated with 2,4,5,2',4',5'-hexachlorobiphenyl co-treated with PCB 180] affects the expression of PRIM2 mRNA (PMID 25510870)
- [2,4,4'-trichlorobiphenyl co-treated with the compound co-treated with 2,4,5,2',5'-pentachlorobiphenyl co-treated with 2,2',3',4,4',5-hexachlorobiphenyl co-treated with 2,4,5,2',4',5'-hexachlorobiphenyl co-treated with PCB 180] results in decreased expression of PRKCE mRNA (PMID 25510870)
- [2,4,4'-trichlorobiphenyl co-treated with the compound co-treated with 2,4,5,2',5'-pentachlorobiphenyl co-treated with 2,2',3',4,4',5-hexachlorobiphenyl co-treated with 2,4,5,2',4',5'-hexachlorobiphenyl co-treated with PCB 180] results in increased expression of PRM1 mRNA (PMID 25510870)
- [2,4,4'-trichlorobiphenyl co-treated with the compound co-treated with 2,4,5,2',5'-pentachlorobiphenyl co-treated with 2,2',3',4,4',5-hexachlorobiphenyl co-treated with 2,4,5,2',4',5'-hexachlorobiphenyl co-treated with PCB 180] results in decreased expression of PRMT8 mRNA (PMID 25510870)
- [2,4,4'-trichlorobiphenyl co-treated with the compound co-treated with 2,4,5,2',5'-pentachlorobiphenyl co-treated with 2,2',3',4,4',5-hexachlorobiphenyl co-treated with 2,4,5,2',4',5'-hexachlorobiphenyl co-treated with PCB 180] results in decreased expression of PROCA1 mRNA (PMID 25510870)
- [2,4,4'-trichlorobiphenyl co-treated with the compound co-treated with 2,4,5,2',5'-pentachlorobiphenyl co-treated with 2,2',3',4,4',5-hexachlorobiphenyl co-treated with 2,4,5,2',4',5'-hexachlorobiphenyl co-treated with PCB 180] results in increased expression of PROKR2 mRNA (PMID 25510870)
- [2,4,4'-trichlorobiphenyl co-treated with the compound co-treated with 2,4,5,2',5'-pentachlorobiphenyl co-treated with 2,2',3',4,4',5-hexachlorobiphenyl co-treated with 2,4,5,2',4',5'-hexachlorobiphenyl co-treated with PCB 180] results in increased expression of PRPF31 mRNA (PMID 25510870)
- [2,4,4'-trichlorobiphenyl co-treated with the compound co-treated with 2,4,5,2',5'-pentachlorobiphenyl co-treated with 2,2',3',4,4',5-hexachlorobiphenyl co-treated with 2,4,5,2',4',5'-hexachlorobiphenyl co-treated with PCB 180] results in increased expression of PRR11 mRNA (PMID 25510870)
- [2,4,4'-trichlorobiphenyl co-treated with the compound co-treated with 2,4,5,2',5'-pentachlorobiphenyl co-treated with 2,2',3',4,4',5-hexachlorobiphenyl co-treated with 2,4,5,2',4',5'-hexachlorobiphenyl co-treated with PCB 180] results in decreased expression of PRR32 mRNA (PMID 25510870)
- [2,4,4'-trichlorobiphenyl co-treated with the compound co-treated with 2,4,5,2',5'-pentachlorobiphenyl co-treated with 2,2',3',4,4',5-hexachlorobiphenyl co-treated with 2,4,5,2',4',5'-hexachlorobiphenyl co-treated with PCB 180] results in increased expression of PRRG3 mRNA (PMID 25510870)
- [2,4,4'-trichlorobiphenyl co-treated with the compound co-treated with 2,4,5,2',5'-pentachlorobiphenyl co-treated with 2,2',3',4,4',5-hexachlorobiphenyl co-treated with 2,4,5,2',4',5'-hexachlorobiphenyl co-treated with PCB 180] results in decreased expression of PRSS23 mRNA (PMID 25510870)
- [2,4,4'-trichlorobiphenyl co-treated with the compound co-treated with 2,4,5,2',5'-pentachlorobiphenyl co-treated with 2,2',3',4,4',5-hexachlorobiphenyl co-treated with 2,4,5,2',4',5'-hexachlorobiphenyl co-treated with PCB 180] results in decreased expression of PRSS8 mRNA (PMID 25510870)
- [2,4,4'-trichlorobiphenyl co-treated with the compound co-treated with 2,4,5,2',5'-pentachlorobiphenyl co-treated with 2,2',3',4,4',5-hexachlorobiphenyl co-treated with 2,4,5,2',4',5'-hexachlorobiphenyl co-treated with PCB 180] results in increased expression of PRTG mRNA (PMID 25510870)
- [2,4,4'-trichlorobiphenyl co-treated with the compound co-treated with 2,4,5,2',5'-pentachlorobiphenyl co-treated with 2,2',3',4,4',5-hexachlorobiphenyl co-treated with 2,4,5,2',4',5'-hexachlorobiphenyl co-treated with PCB 180] results in decreased expression of PRUNE2 mRNA (PMID 25510870)
- [2,4,4'-trichlorobiphenyl co-treated with the compound co-treated with 2,4,5,2',5'-pentachlorobiphenyl co-treated with 2,2',3',4,4',5-hexachlorobiphenyl co-treated with 2,4,5,2',4',5'-hexachlorobiphenyl co-treated with PCB 180] results in increased expression of PRX mRNA (PMID 25510870)
- [2,4,4'-trichlorobiphenyl co-treated with the compound co-treated with 2,4,5,2',5'-pentachlorobiphenyl co-treated with 2,2',3',4,4',5-hexachlorobiphenyl co-treated with 2,4,5,2',4',5'-hexachlorobiphenyl co-treated with PCB 180] results in decreased expression of PSD mRNA (PMID 25510870)
- [2,4,4'-trichlorobiphenyl co-treated with the compound co-treated with 2,4,5,2',5'-pentachlorobiphenyl co-treated with 2,2',3',4,4',5-hexachlorobiphenyl co-treated with 2,4,5,2',4',5'-hexachlorobiphenyl co-treated with PCB 180] results in decreased expression of PSD3 mRNA (PMID 25510870)
- [2,4,4'-trichlorobiphenyl co-treated with the compound co-treated with 2,4,5,2',5'-pentachlorobiphenyl co-treated with 2,2',3',4,4',5-hexachlorobiphenyl co-treated with 2,4,5,2',4',5'-hexachlorobiphenyl co-treated with PCB 180] results in decreased expression of PSG28 mRNA (PMID 25510870)
- [2,4,4'-trichlorobiphenyl co-treated with the compound co-treated with 2,4,5,2',5'-pentachlorobiphenyl co-treated with 2,2',3',4,4',5-hexachlorobiphenyl co-treated with 2,4,5,2',4',5'-hexachlorobiphenyl co-treated with PCB 180] results in increased expression of PSRC1 mRNA (PMID 25510870)
- [2,4,4'-trichlorobiphenyl co-treated with the compound co-treated with 2,4,5,2',5'-pentachlorobiphenyl co-treated with 2,2',3',4,4',5-hexachlorobiphenyl co-treated with 2,4,5,2',4',5'-hexachlorobiphenyl co-treated with PCB 180] results in decreased expression of PTBP3 mRNA (PMID 25510870)
- [2,4,4'-trichlorobiphenyl co-treated with the compound co-treated with 2,4,5,2',5'-pentachlorobiphenyl co-treated with 2,2',3',4,4',5-hexachlorobiphenyl co-treated with 2,4,5,2',4',5'-hexachlorobiphenyl co-treated with PCB 180] results in increased expression of PTCH2 mRNA (PMID 25510870)
- [2,4,4'-trichlorobiphenyl co-treated with the compound co-treated with 2,4,5,2',5'-pentachlorobiphenyl co-treated with 2,2',3',4,4',5-hexachlorobiphenyl co-treated with 2,4,5,2',4',5'-hexachlorobiphenyl co-treated with PCB 180] results in decreased expression of PTGER3 mRNA (PMID 25510870)
- [2,4,4'-trichlorobiphenyl co-treated with the compound co-treated with 2,4,5,2',5'-pentachlorobiphenyl co-treated with 2,2',3',4,4',5-hexachlorobiphenyl co-treated with 2,4,5,2',4',5'-hexachlorobiphenyl co-treated with PCB 180] results in decreased expression of PTK2B mRNA (PMID 25510870)
- [2,4,4'-trichlorobiphenyl co-treated with the compound co-treated with 2,4,5,2',5'-pentachlorobiphenyl co-treated with 2,2',3',4,4',5-hexachlorobiphenyl co-treated with 2,4,5,2',4',5'-hexachlorobiphenyl co-treated with PCB 180] results in decreased expression of PTPN3 mRNA (PMID 25510870)
- [2,4,4'-trichlorobiphenyl co-treated with the compound co-treated with 2,4,5,2',5'-pentachlorobiphenyl co-treated with 2,2',3',4,4',5-hexachlorobiphenyl co-treated with 2,4,5,2',4',5'-hexachlorobiphenyl co-treated with PCB 180] results in decreased expression of PTPN4 mRNA (PMID 25510870)
- [2,4,4'-trichlorobiphenyl co-treated with the compound co-treated with 2,4,5,2',5'-pentachlorobiphenyl co-treated with 2,2',3',4,4',5-hexachlorobiphenyl co-treated with 2,4,5,2',4',5'-hexachlorobiphenyl co-treated with PCB 180] results in decreased expression of PTPRJ mRNA (PMID 25510870)
- [2,4,4'-trichlorobiphenyl co-treated with the compound co-treated with 2,4,5,2',5'-pentachlorobiphenyl co-treated with 2,2',3',4,4',5-hexachlorobiphenyl co-treated with 2,4,5,2',4',5'-hexachlorobiphenyl co-treated with PCB 180] results in decreased expression of PTPRN2 mRNA (PMID 25510870)
- [2,4,4'-trichlorobiphenyl co-treated with the compound co-treated with 2,4,5,2',5'-pentachlorobiphenyl co-treated with 2,2',3',4,4',5-hexachlorobiphenyl co-treated with 2,4,5,2',4',5'-hexachlorobiphenyl co-treated with PCB 180] results in increased expression of PTPRS mRNA (PMID 25510870)
- [2,4,4'-trichlorobiphenyl co-treated with the compound co-treated with 2,4,5,2',5'-pentachlorobiphenyl co-treated with 2,2',3',4,4',5-hexachlorobiphenyl co-treated with 2,4,5,2',4',5'-hexachlorobiphenyl co-treated with PCB 180] results in decreased expression of PTPRU mRNA (PMID 25510870)
- [2,4,4'-trichlorobiphenyl co-treated with the compound co-treated with 2,4,5,2',5'-pentachlorobiphenyl co-treated with 2,2',3',4,4',5-hexachlorobiphenyl co-treated with 2,4,5,2',4',5'-hexachlorobiphenyl co-treated with PCB 180] results in increased expression of PTTG1 mRNA (PMID 25510870)
- [2,4,4'-trichlorobiphenyl co-treated with the compound co-treated with 2,4,5,2',5'-pentachlorobiphenyl co-treated with 2,2',3',4,4',5-hexachlorobiphenyl co-treated with 2,4,5,2',4',5'-hexachlorobiphenyl co-treated with PCB 180] results in decreased expression of PVALB mRNA (PMID 25510870)
- [2,4,4'-trichlorobiphenyl co-treated with the compound co-treated with 2,4,5,2',5'-pentachlorobiphenyl co-treated with 2,2',3',4,4',5-hexachlorobiphenyl co-treated with 2,4,5,2',4',5'-hexachlorobiphenyl co-treated with PCB 180] results in decreased expression of PVR mRNA (PMID 25510870)
- [2,4,4'-trichlorobiphenyl co-treated with the compound co-treated with 2,4,5,2',5'-pentachlorobiphenyl co-treated with 2,2',3',4,4',5-hexachlorobiphenyl co-treated with 2,4,5,2',4',5'-hexachlorobiphenyl co-treated with PCB 180] results in decreased expression of PXYLP1 mRNA (PMID 25510870)
- [2,4,4'-trichlorobiphenyl co-treated with the compound co-treated with 2,4,5,2',5'-pentachlorobiphenyl co-treated with 2,2',3',4,4',5-hexachlorobiphenyl co-treated with 2,4,5,2',4',5'-hexachlorobiphenyl co-treated with PCB 180] results in decreased expression of QRFPR mRNA (PMID 25510870)
- [2,4,4'-trichlorobiphenyl co-treated with the compound co-treated with 2,4,5,2',5'-pentachlorobiphenyl co-treated with 2,2',3',4,4',5-hexachlorobiphenyl co-treated with 2,4,5,2',4',5'-hexachlorobiphenyl co-treated with PCB 180] results in increased expression of QSER1 mRNA (PMID 25510870)
- [2,4,4'-trichlorobiphenyl co-treated with the compound co-treated with 2,4,5,2',5'-pentachlorobiphenyl co-treated with 2,2',3',4,4',5-hexachlorobiphenyl co-treated with 2,4,5,2',4',5'-hexachlorobiphenyl co-treated with PCB 180] results in decreased expression of RAB4A mRNA (PMID 25510870)
- [2,4,4'-trichlorobiphenyl co-treated with the compound co-treated with 2,4,5,2',5'-pentachlorobiphenyl co-treated with 2,2',3',4,4',5-hexachlorobiphenyl co-treated with 2,4,5,2',4',5'-hexachlorobiphenyl co-treated with PCB 180] results in decreased expression of RAB5B mRNA (PMID 25510870)
- [2,4,4'-trichlorobiphenyl co-treated with the compound co-treated with 2,4,5,2',5'-pentachlorobiphenyl co-treated with 2,2',3',4,4',5-hexachlorobiphenyl co-treated with 2,4,5,2',4',5'-hexachlorobiphenyl co-treated with PCB 180] results in increased expression of RACGAP1 mRNA (PMID 25510870)
- [2,4,4'-trichlorobiphenyl co-treated with the compound co-treated with 2,4,5,2',5'-pentachlorobiphenyl co-treated with 2,2',3',4,4',5-hexachlorobiphenyl co-treated with 2,4,5,2',4',5'-hexachlorobiphenyl co-treated with PCB 180] results in decreased expression of RAD21L mRNA (PMID 25510870)
- [2,4,4'-trichlorobiphenyl co-treated with the compound co-treated with 2,4,5,2',5'-pentachlorobiphenyl co-treated with 2,2',3',4,4',5-hexachlorobiphenyl co-treated with 2,4,5,2',4',5'-hexachlorobiphenyl co-treated with PCB 180] results in increased expression of RAD51 mRNA (PMID 25510870)
- [2,4,4'-trichlorobiphenyl co-treated with the compound co-treated with 2,4,5,2',5'-pentachlorobiphenyl co-treated with 2,2',3',4,4',5-hexachlorobiphenyl co-treated with 2,4,5,2',4',5'-hexachlorobiphenyl co-treated with PCB 180] results in increased expression of RAD51AP1 mRNA (PMID 25510870)
- [2,4,4'-trichlorobiphenyl co-treated with the compound co-treated with 2,4,5,2',5'-pentachlorobiphenyl co-treated with 2,2',3',4,4',5-hexachlorobiphenyl co-treated with 2,4,5,2',4',5'-hexachlorobiphenyl co-treated with PCB 180] results in increased expression of RAD54B mRNA (PMID 25510870)
- [2,4,4'-trichlorobiphenyl co-treated with the compound co-treated with 2,4,5,2',5'-pentachlorobiphenyl co-treated with 2,2',3',4,4',5-hexachlorobiphenyl co-treated with 2,4,5,2',4',5'-hexachlorobiphenyl co-treated with PCB 180] results in increased expression of RAG1 mRNA (PMID 25510870)
- [2,4,4'-trichlorobiphenyl co-treated with the compound co-treated with 2,4,5,2',5'-pentachlorobiphenyl co-treated with 2,2',3',4,4',5-hexachlorobiphenyl co-treated with 2,4,5,2',4',5'-hexachlorobiphenyl co-treated with PCB 180] results in increased expression of RAI1 mRNA (PMID 25510870)
- [2,4,4'-trichlorobiphenyl co-treated with the compound co-treated with 2,4,5,2',5'-pentachlorobiphenyl co-treated with 2,2',3',4,4',5-hexachlorobiphenyl co-treated with 2,4,5,2',4',5'-hexachlorobiphenyl co-treated with PCB 180] results in increased expression of RALGAPA2 mRNA (PMID 25510870)
- [2,4,4'-trichlorobiphenyl co-treated with the compound co-treated with 2,4,5,2',5'-pentachlorobiphenyl co-treated with 2,2',3',4,4',5-hexachlorobiphenyl co-treated with 2,4,5,2',4',5'-hexachlorobiphenyl co-treated with PCB 180] results in decreased expression of RALYL mRNA (PMID 25510870)
- [2,4,4'-trichlorobiphenyl co-treated with the compound co-treated with 2,4,5,2',5'-pentachlorobiphenyl co-treated with 2,2',3',4,4',5-hexachlorobiphenyl co-treated with 2,4,5,2',4',5'-hexachlorobiphenyl co-treated with PCB 180] results in decreased expression of RAP2C mRNA (PMID 25510870)
- [2,4,4'-trichlorobiphenyl co-treated with the compound co-treated with 2,4,5,2',5'-pentachlorobiphenyl co-treated with 2,2',3',4,4',5-hexachlorobiphenyl co-treated with 2,4,5,2',4',5'-hexachlorobiphenyl co-treated with PCB 180] results in increased expression of RAPH1 mRNA (PMID 25510870)
- [2,4,4'-trichlorobiphenyl co-treated with the compound co-treated with 2,4,5,2',5'-pentachlorobiphenyl co-treated with 2,2',3',4,4',5-hexachlorobiphenyl co-treated with 2,4,5,2',4',5'-hexachlorobiphenyl co-treated with PCB 180] results in increased expression of RASGRP1 mRNA (PMID 25510870)
- [2,4,4'-trichlorobiphenyl co-treated with the compound co-treated with 2,4,5,2',5'-pentachlorobiphenyl co-treated with 2,2',3',4,4',5-hexachlorobiphenyl co-treated with 2,4,5,2',4',5'-hexachlorobiphenyl co-treated with PCB 180] results in decreased expression of RASGRP4 mRNA (PMID 25510870)
- [2,4,4'-trichlorobiphenyl co-treated with the compound co-treated with 2,4,5,2',5'-pentachlorobiphenyl co-treated with 2,2',3',4,4',5-hexachlorobiphenyl co-treated with 2,4,5,2',4',5'-hexachlorobiphenyl co-treated with PCB 180] results in increased expression of RASSF3 mRNA (PMID 25510870)
- [2,4,4'-trichlorobiphenyl co-treated with the compound co-treated with 2,4,5,2',5'-pentachlorobiphenyl co-treated with 2,2',3',4,4',5-hexachlorobiphenyl co-treated with 2,4,5,2',4',5'-hexachlorobiphenyl co-treated with PCB 180] results in increased expression of RASSF4 mRNA (PMID 25510870)
- [2,4,4'-trichlorobiphenyl co-treated with the compound co-treated with 2,4,5,2',5'-pentachlorobiphenyl co-treated with 2,2',3',4,4',5-hexachlorobiphenyl co-treated with 2,4,5,2',4',5'-hexachlorobiphenyl co-treated with PCB 180] results in increased expression of RBL1 mRNA (PMID 25510870)
- [2,4,4'-trichlorobiphenyl co-treated with the compound co-treated with 2,4,5,2',5'-pentachlorobiphenyl co-treated with 2,2',3',4,4',5-hexachlorobiphenyl co-treated with 2,4,5,2',4',5'-hexachlorobiphenyl co-treated with PCB 180] results in increased expression of RBM12B2 mRNA (PMID 25510870)
- [2,4,4'-trichlorobiphenyl co-treated with the compound co-treated with 2,4,5,2',5'-pentachlorobiphenyl co-treated with 2,2',3',4,4',5-hexachlorobiphenyl co-treated with 2,4,5,2',4',5'-hexachlorobiphenyl co-treated with PCB 180] results in increased expression of RBM33 mRNA (PMID 25510870)
- [2,4,4'-trichlorobiphenyl co-treated with the compound co-treated with 2,4,5,2',5'-pentachlorobiphenyl co-treated with 2,2',3',4,4',5-hexachlorobiphenyl co-treated with 2,4,5,2',4',5'-hexachlorobiphenyl co-treated with PCB 180] results in decreased expression of RBM41 mRNA (PMID 25510870)
- [2,4,4'-trichlorobiphenyl co-treated with the compound co-treated with 2,4,5,2',5'-pentachlorobiphenyl co-treated with 2,2',3',4,4',5-hexachlorobiphenyl co-treated with 2,4,5,2',4',5'-hexachlorobiphenyl co-treated with PCB 180] results in increased expression of RBM4B mRNA (PMID 25510870)
- [2,4,4'-trichlorobiphenyl co-treated with the compound co-treated with 2,4,5,2',5'-pentachlorobiphenyl co-treated with 2,2',3',4,4',5-hexachlorobiphenyl co-treated with 2,4,5,2',4',5'-hexachlorobiphenyl co-treated with PCB 180] results in increased expression of RBMS1 mRNA (PMID 25510870)
- [2,4,4'-trichlorobiphenyl co-treated with the compound co-treated with 2,4,5,2',5'-pentachlorobiphenyl co-treated with 2,2',3',4,4',5-hexachlorobiphenyl co-treated with 2,4,5,2',4',5'-hexachlorobiphenyl co-treated with PCB 180] results in increased expression of RBMX mRNA (PMID 25510870)
- [2,4,4'-trichlorobiphenyl co-treated with the compound co-treated with 2,4,5,2',5'-pentachlorobiphenyl co-treated with 2,2',3',4,4',5-hexachlorobiphenyl co-treated with 2,4,5,2',4',5'-hexachlorobiphenyl co-treated with PCB 180] results in decreased expression of RBP7 mRNA (PMID 25510870)
- [2,4,4'-trichlorobiphenyl co-treated with the compound co-treated with 2,4,5,2',5'-pentachlorobiphenyl co-treated with 2,2',3',4,4',5-hexachlorobiphenyl co-treated with 2,4,5,2',4',5'-hexachlorobiphenyl co-treated with PCB 180] results in increased expression of RCOR2 mRNA (PMID 25510870)
- [2,4,4'-trichlorobiphenyl co-treated with the compound co-treated with 2,4,5,2',5'-pentachlorobiphenyl co-treated with 2,2',3',4,4',5-hexachlorobiphenyl co-treated with 2,4,5,2',4',5'-hexachlorobiphenyl co-treated with PCB 180] results in increased expression of RCOR3 mRNA (PMID 25510870)
- [2,4,4'-trichlorobiphenyl co-treated with the compound co-treated with 2,4,5,2',5'-pentachlorobiphenyl co-treated with 2,2',3',4,4',5-hexachlorobiphenyl co-treated with 2,4,5,2',4',5'-hexachlorobiphenyl co-treated with PCB 180] results in increased expression of RECQL4 mRNA (PMID 25510870)
- [2,4,4'-trichlorobiphenyl co-treated with the compound co-treated with 2,4,5,2',5'-pentachlorobiphenyl co-treated with 2,2',3',4,4',5-hexachlorobiphenyl co-treated with 2,4,5,2',4',5'-hexachlorobiphenyl co-treated with PCB 180] results in decreased expression of REG1 mRNA (PMID 25510870)
- [2,4,4'-trichlorobiphenyl co-treated with the compound co-treated with 2,4,5,2',5'-pentachlorobiphenyl co-treated with 2,2',3',4,4',5-hexachlorobiphenyl co-treated with 2,4,5,2',4',5'-hexachlorobiphenyl co-treated with PCB 180] results in decreased expression of RELB mRNA (PMID 25510870)
- [2,4,4'-trichlorobiphenyl co-treated with the compound co-treated with 2,4,5,2',5'-pentachlorobiphenyl co-treated with 2,2',3',4,4',5-hexachlorobiphenyl co-treated with 2,4,5,2',4',5'-hexachlorobiphenyl co-treated with PCB 180] results in decreased expression of RELL2 mRNA (PMID 25510870)
- [2,4,4'-trichlorobiphenyl co-treated with the compound co-treated with 2,4,5,2',5'-pentachlorobiphenyl co-treated with 2,2',3',4,4',5-hexachlorobiphenyl co-treated with 2,4,5,2',4',5'-hexachlorobiphenyl co-treated with PCB 180] results in decreased expression of RERE mRNA (PMID 25510870)
- [2,4,4'-trichlorobiphenyl co-treated with the compound co-treated with 2,4,5,2',5'-pentachlorobiphenyl co-treated with 2,2',3',4,4',5-hexachlorobiphenyl co-treated with 2,4,5,2',4',5'-hexachlorobiphenyl co-treated with PCB 180] results in increased expression of RET mRNA (PMID 25510870)
- [2,4,4'-trichlorobiphenyl co-treated with the compound co-treated with 2,4,5,2',5'-pentachlorobiphenyl co-treated with 2,2',3',4,4',5-hexachlorobiphenyl co-treated with 2,4,5,2',4',5'-hexachlorobiphenyl co-treated with PCB 180] results in increased expression of RETNLA mRNA (PMID 25510870)
- [2,4,4'-trichlorobiphenyl co-treated with the compound co-treated with 2,4,5,2',5'-pentachlorobiphenyl co-treated with 2,2',3',4,4',5-hexachlorobiphenyl co-treated with 2,4,5,2',4',5'-hexachlorobiphenyl co-treated with PCB 180] results in decreased expression of RETNLB mRNA (PMID 25510870)
- [2,4,4'-trichlorobiphenyl co-treated with the compound co-treated with 2,4,5,2',5'-pentachlorobiphenyl co-treated with 2,2',3',4,4',5-hexachlorobiphenyl co-treated with 2,4,5,2',4',5'-hexachlorobiphenyl co-treated with PCB 180] results in increased expression of RETNLG mRNA (PMID 25510870)
- [2,4,4'-trichlorobiphenyl co-treated with the compound co-treated with 2,4,5,2',5'-pentachlorobiphenyl co-treated with 2,2',3',4,4',5-hexachlorobiphenyl co-treated with 2,4,5,2',4',5'-hexachlorobiphenyl co-treated with PCB 180] results in increased expression of RFC3 mRNA (PMID 25510870)
- [2,4,4'-trichlorobiphenyl co-treated with the compound co-treated with 2,4,5,2',5'-pentachlorobiphenyl co-treated with 2,2',3',4,4',5-hexachlorobiphenyl co-treated with 2,4,5,2',4',5'-hexachlorobiphenyl co-treated with PCB 180] results in decreased expression of RFFL mRNA (PMID 25510870)
- [2,4,4'-trichlorobiphenyl co-treated with the compound co-treated with 2,4,5,2',5'-pentachlorobiphenyl co-treated with 2,2',3',4,4',5-hexachlorobiphenyl co-treated with 2,4,5,2',4',5'-hexachlorobiphenyl co-treated with PCB 180] results in increased expression of RFWD3 mRNA (PMID 25510870)
- [2,4,4'-trichlorobiphenyl co-treated with the compound co-treated with 2,4,5,2',5'-pentachlorobiphenyl co-treated with 2,2',3',4,4',5-hexachlorobiphenyl co-treated with 2,4,5,2',4',5'-hexachlorobiphenyl co-treated with PCB 180] results in increased expression of RFX5 mRNA (PMID 25510870)
- [2,4,4'-trichlorobiphenyl co-treated with the compound co-treated with 2,4,5,2',5'-pentachlorobiphenyl co-treated with 2,2',3',4,4',5-hexachlorobiphenyl co-treated with 2,4,5,2',4',5'-hexachlorobiphenyl co-treated with PCB 180] results in increased expression of RGS13 mRNA (PMID 25510870)
- [2,4,4'-trichlorobiphenyl co-treated with the compound co-treated with 2,4,5,2',5'-pentachlorobiphenyl co-treated with 2,2',3',4,4',5-hexachlorobiphenyl co-treated with 2,4,5,2',4',5'-hexachlorobiphenyl co-treated with PCB 180] results in decreased expression of RGS7BP mRNA (PMID 25510870)
- [2,4,4'-trichlorobiphenyl co-treated with the compound co-treated with 2,4,5,2',5'-pentachlorobiphenyl co-treated with 2,2',3',4,4',5-hexachlorobiphenyl co-treated with 2,4,5,2',4',5'-hexachlorobiphenyl co-treated with PCB 180] results in decreased expression of RGS8 mRNA (PMID 25510870)
- [2,4,4'-trichlorobiphenyl co-treated with the compound co-treated with 2,4,5,2',5'-pentachlorobiphenyl co-treated with 2,2',3',4,4',5-hexachlorobiphenyl co-treated with 2,4,5,2',4',5'-hexachlorobiphenyl co-treated with PCB 180] results in decreased expression of RGS9 mRNA (PMID 25510870)
- [2,4,4'-trichlorobiphenyl co-treated with the compound co-treated with 2,4,5,2',5'-pentachlorobiphenyl co-treated with 2,2',3',4,4',5-hexachlorobiphenyl co-treated with 2,4,5,2',4',5'-hexachlorobiphenyl co-treated with PCB 180] results in increased expression of RHOX2C mRNA (PMID 25510870)
- [2,4,4'-trichlorobiphenyl co-treated with the compound co-treated with 2,4,5,2',5'-pentachlorobiphenyl co-treated with 2,2',3',4,4',5-hexachlorobiphenyl co-treated with 2,4,5,2',4',5'-hexachlorobiphenyl co-treated with PCB 180] results in decreased expression of RHOX3E mRNA (PMID 25510870)
- [2,4,4'-trichlorobiphenyl co-treated with the compound co-treated with 2,4,5,2',5'-pentachlorobiphenyl co-treated with 2,2',3',4,4',5-hexachlorobiphenyl co-treated with 2,4,5,2',4',5'-hexachlorobiphenyl co-treated with PCB 180] results in decreased expression of RIMS1 mRNA (PMID 25510870)
- [2,4,4'-trichlorobiphenyl co-treated with the compound co-treated with 2,4,5,2',5'-pentachlorobiphenyl co-treated with 2,2',3',4,4',5-hexachlorobiphenyl co-treated with 2,4,5,2',4',5'-hexachlorobiphenyl co-treated with PCB 180] results in decreased expression of RIPK4 mRNA (PMID 25510870)
- [2,4,4'-trichlorobiphenyl co-treated with the compound co-treated with 2,4,5,2',5'-pentachlorobiphenyl co-treated with 2,2',3',4,4',5-hexachlorobiphenyl co-treated with 2,4,5,2',4',5'-hexachlorobiphenyl co-treated with PCB 180] results in decreased expression of RIT2 mRNA (PMID 25510870)
- [2,4,4'-trichlorobiphenyl co-treated with the compound co-treated with 2,4,5,2',5'-pentachlorobiphenyl co-treated with 2,2',3',4,4',5-hexachlorobiphenyl co-treated with 2,4,5,2',4',5'-hexachlorobiphenyl co-treated with PCB 180] results in decreased expression of RMRP mRNA (PMID 25510870)
- [2,4,4'-trichlorobiphenyl co-treated with the compound co-treated with 2,4,5,2',5'-pentachlorobiphenyl co-treated with 2,2',3',4,4',5-hexachlorobiphenyl co-treated with 2,4,5,2',4',5'-hexachlorobiphenyl co-treated with PCB 180] results in decreased expression of RNF112 mRNA (PMID 25510870)
- [2,4,4'-trichlorobiphenyl co-treated with the compound co-treated with 2,4,5,2',5'-pentachlorobiphenyl co-treated with 2,2',3',4,4',5-hexachlorobiphenyl co-treated with 2,4,5,2',4',5'-hexachlorobiphenyl co-treated with PCB 180] results in decreased expression of RNF141 mRNA (PMID 25510870)
- [2,4,4'-trichlorobiphenyl co-treated with the compound co-treated with 2,4,5,2',5'-pentachlorobiphenyl co-treated with 2,2',3',4,4',5-hexachlorobiphenyl co-treated with 2,4,5,2',4',5'-hexachlorobiphenyl co-treated with PCB 180] results in increased expression of RNF43 mRNA (PMID 25510870)
- [2,4,4'-trichlorobiphenyl co-treated with the compound co-treated with 2,4,5,2',5'-pentachlorobiphenyl co-treated with 2,2',3',4,4',5-hexachlorobiphenyl co-treated with 2,4,5,2',4',5'-hexachlorobiphenyl co-treated with PCB 180] results in decreased expression of RNU1B6 mRNA (PMID 25510870)
- [2,4,4'-trichlorobiphenyl co-treated with the compound co-treated with 2,4,5,2',5'-pentachlorobiphenyl co-treated with 2,2',3',4,4',5-hexachlorobiphenyl co-treated with 2,4,5,2',4',5'-hexachlorobiphenyl co-treated with PCB 180] results in increased expression of ROBO2 mRNA (PMID 25510870)
- [2,4,4'-trichlorobiphenyl co-treated with the compound co-treated with 2,4,5,2',5'-pentachlorobiphenyl co-treated with 2,2',3',4,4',5-hexachlorobiphenyl co-treated with 2,4,5,2',4',5'-hexachlorobiphenyl co-treated with PCB 180] results in increased expression of ROBO4 mRNA (PMID 25510870)

Compound: 2,5,2',5'-tetrachlorobiphenyl (MeSH C009407)
